Organism: Pestalotiopsis sp. BRIP 39872
Core enzymes: PKS-NRPS

Genes, in cluster order
- pbpsA (BET19861.1): polyketide synthase-nonribosomal peptide synthetase PbpsA

References: doi:10.1016/j.tetlet.2023.154865

The cluster makes 3,6-dialkyl-alpha-pyrone (FunBGCs FBGC00690).